Caption: Pathway for guanine nucleotide synthesis. IMP is synthesized from successive enzymatic steps catalyzed by the Pur enzymes. IMP is then converted to xanthine monophosphate (XMP) by IMP dehydrogenase (GuaB). XMP can also be synthesized by xanthine phosphoribosyltransferase (Xpt) during xanthine uptake. GMP synthetase (GuaA) converts XMP to GMP, which is then phosphorylated to GTP by guanylate kinase (SAR1185, similar to B. subtilis YloD) and nucleoside diphosphate kinase (SAR1478, similar to B. subtilis Ndk). GMP can also be formed via the guanosine salvage pathway by the concerted action of guanosine/deoxyguanosine-inosine/deoxyinosine phosphorylase (PupG) and hypoxanthine-guanine phosphoribosyltransferase (Hpt).
Paper: Guanine Limitation Results in CodY-Dependent and -Independent Alteration of Staphylococcus aureus Physiology and Gene Expression. Alyssa N. King, et al. J Bacteriol. 2018 Jul 15;200(14):e00136-18. PMC6018361, F1
Pathway figure: Pathway for guanine nucleotide synthesis
